MNXR175495: glycoprotein N-palmitoyltransferase

Reaction: hexadecanoyl-CoA + Glycoproteins = N(6)-hexadecanoyl-L-lysine residue + CoA + H2O
Not balanced or not checked.
Compounds:
- hexadecanoyl-CoA (MNXM1106160; chebi:57379), C37H62N7O17P3S, charge -4, SMILES CCCCCCCCCCCCCCCC(=O)SCCNC(=O)CCNC(=O)[C@H](O)C(C)(C)COP(=O)([O-])OP(=O)([O-])OC[C@H]1O[C@@H](N2C=NC3=C2N=CN=C3N)[C@H](O)[C@@H]1OP(=O)([O-])[O-]
- Glycoproteins (MNXM526026; seedM:cpd27188), C4H6N2O2*3, charge 1, SMILES [*]NC(=O)CC([NH2+][*])C([*])=O
- N(6)-hexadecanoyl-L-lysine residue (MNXM19727; chebi:138936), C22H42N2O2*2, charge 0, SMILES [*]N[C@@H](CCCCNC(=O)CCCCCCCCCCCCCCC)C([*])=O
- CoA (MNXM727276; chebi:57287), C21H32N7O16P3S, charge -4, SMILES CC(C)(COP(=O)([O-])OP(=O)([O-])OC[C@H]1O[C@@H](N2C=NC3=C2N=CN=C3N)[C@H](O)[C@@H]1OP(=O)([O-])[O-])[C@@H](O)C(=O)NCCC(=O)NCCS
- H2O (WATER; mnx:WATER), H2O, charge 0, SMILES [H]O[H]
EC numbers: 2.3.1.96 (Deleted entry)

The same reaction in each source database:
- ModelSEED rxn19865 (glycoprotein N-palmitoyltransferase; GLYCOPROTEIN-N-PALMITOYLTRANSFERASE-RXN.c; mucus glycoprotein fatty acyltransferase; palmitoyl-CoA:glycoprotein N-palmitoyltransferase): Palmitoyl-CoA + Glycoproteins = H2O + CoA + N-palmitoylglycoproteins
